HLA-DQB1
Organism: Homo sapiens

Complexes listed under this subunit:
E9PMV2, HCRT, HLA-DQB1 [PDB; PDB:1uvq]